A biochemical reaction

## Equation
(3Z)-4-(2-Carboxyphenyl)-2-oxobut-3-enoate + H2O <=> 2-Carboxybenzaldehyde + Pyruvate

## Compounds
H2O (C00001, H2O)
Pyruvate (C00022, C3H4O3)
2-Carboxybenzaldehyde (C03057, C8H6O3)
(3Z)-4-(2-Carboxyphenyl)-2-oxobut-3-enoate (C16149, C11H8O5)

## Substrate-product pairs
2-Carboxybenzaldehyde / (3Z)-4-(2-Carboxyphenyl)-2-oxobut-3-enoate (RC00924)
Pyruvate / (3Z)-4-(2-Carboxyphenyl)-2-oxobut-3-enoate (RC00936)

## Pathways
Polycyclic aromatic hydrocarbon degradation (map00624)
Microbial metabolism in diverse environments (map01120)

Name of this reaction: (3Z)-4-(2-carboxyphenyl)-2-oxobut-3-enoate 2-formylbenzoate-lyase (pyruvate-forming)
KEGG reaction R07713

## Enzymes
4-(2-carboxyphenyl)-2-oxobut-3-enoate aldolase (EC 4.1.2.34)

## Orthologs
4-(2-carboxyphenyl)-2-oxobut-3-enoate aldolase (phdJ, K11949)

## Comment
PhdJ

## Cross-references
RHEA: 16456
